MOGAT2, monoacylglycerol O-acyltransferase 2 (Macaca mulatta)
============================================================

Lipid-related gene in the LIPID MAPS Proteome Database (LMP014376). Gene ID 696347. UniProt F6YBC1.

Alternate names: monoacylglycerol O-acyltransferase 2;
Map Location: chromosome:14
KEGG pathways: Fat digestion and absorption
GO function: acetyltransferase activity (IEA)
GO process: diacylglycerol biosynthetic process (IEA); intestinal absorption (IEA)
GO component: endoplasmic reticulum (IEA)
Domains: Diacylglycerol acyltransferase